Pathway: selenocysteinyl-tRNA(Sec) biosynthesis
Organism: Albidiferax ferrireducens (strain ATCC BAA-621 / DSM 15236 / T118) (Rhodoferax ferrireducens)

Class: Aminoacyl-tRNA biosynthesis

Sub-pathway: L-seryl-tRNA(Sec) from L-serine and tRNA(Sec)
Step 1 of 1: Serine--tRNA ligase, gene serS (Rfer_3243), UniProt Q21TF1, EC 6.1.1.11
  tRNA(Ser) + L-serine + ATP = L-seryl-tRNA(Ser) + AMP + diphosphate + H(+) [RHEA:12292]
  tRNA(Sec) + L-serine + ATP = L-seryl-tRNA(Sec) + AMP + diphosphate + H(+) [RHEA:42580]
  Location: Cytoplasm
  Function: Catalyzes the attachment of serine to tRNA(Ser). Is also able to aminoacylate tRNA(Sec) with serine, to form the misacylated tRNA L-seryl-tRNA(Sec), which will be further converted into selenocysteinyl-tRNA(Sec).
  Evidence for the pathway: by sequence model
